Phosphoprotein (part 2 of 3)
Organism: Homo sapiens
Source: UniProt keyword, keyword

Members (8298):
- GPNMB, GPR12, GPR15, GPR158, GPR162, GPR18, GPR183, GPR3, GPR35, GPR37L1, GPR39, GPR6, GPR84, GPRASP1, GPRASP2, GPRC5A, GPRC5B, GPRC5C, GPRIN1, GPRIN3, GPS1, GPSM1, GPSM2, GPSM3, GPT, GPX1, GPX4, GRAMD1A, GRAMD1B, GRAMD2B, GRAMD4, GRAP2, GRB10, GRB14, GRB2, GRB7, GRHL1, GRHPR, GRIA1, GRIA2, GRIA3, GRIA4, GRID2, GRID2IP, GRIFIN, GRIK1, GRIK2, GRIK3, GRIN1, GRIN2A
- GRIN2B, GRIN2C, GRIN2D, GRIP1, GRIP2, GRIPAP1, GRK1, GRK2, GRK4, GRK5, GRK6, GRK7, GRM1, GRM5, GRM7, GRPR, GRSF1, GRWD1, GSDMD, GSE1, GSK3A, GSK3B, GSN, GSS, GSTCD, GSTM1, GSTM2, GSTO1, GSTP1, GSTZ1, GTF2A1, GTF2B, GTF2E1, GTF2E2, GTF2F1, GTF2F2, GTF2H1, GTF2H2, GTF2H2C, GTF2H5, GTF2I, GTF2IRD1, GTF3C1, GTF3C2, GTF3C3, GTF3C4, GTF3C6, GTPBP1, GTPBP4, GTSE1
- GTSF1, GUCY1A1, GULP1, GYG1, GYG2, GYPA, GYPC, GYS1, GYS2, GZF1, H1-0, H1-1, H1-10, H1-2, H1-3, H1-4, H1-5, H1-6, H1-7, H1-9P, H2AC1, H2AC12, H2AC14, H2AC15, H2AC18, H2AC20, H2AC21, H2AC25, H2AC4, H2AC6, H2AC7, H2AJ, H2AX, H2BC1, H2BC11, H2BC12, H2BC12L, H2BC13, H2BC14, H2BC15, H2BC17, H2BC18, H2BC19P, H2BC20P, H2BC21, H2BC26, H2BC3, H2BC5, H2BC7, H2BC9
- H2BK1, H3-3A, H3-4, H3-5, H3-7, H3C11, H3C15, H3Y1, H3Y2, H4C4, HABP4, HACD1, HACD3, HACL1, HADHA, HAL, HAND1, HAO1, HAO2, HAPSTR1, HARS1, HARS2, HAS2, HASPIN, HAT1, HAUS5, HAUS6, HAUS7, HAUS8, HAVCR2, HAX1, HBA2, HBB, HBD, HBE1, HBG1, HBG2, HBS1L, HBZ, HCAR2, HCFC1, HCK, HCLS1, HCN2, HCN3, HCN4, HCST, HDAC1, HDAC10, HDAC2
- HDAC3, HDAC4, HDAC5, HDAC6, HDAC7, HDAC8, HDAC9, HDDC2, HDGF, HDGFL2, HDGFL3, HDLBP, HEATR1, HEATR3, HEATR5A, HEATR5B, HEATR6, HEBP2, HECA, HECTD1, HECTD2, HECTD3, HECTD4, HECW1, HECW2, HEG1, HELB, HELLS, HELZ, HELZ2, HEMGN, HEPACAM, HEPH, HERC1, HERC2, HERPUD1, HEXIM1, HEXIM2, HGH1, HGS, HGSNAT, HHEX, HIBCH, HIC1, HIC2, HID1, HIF1A, HIGD1A, HILPDA, HINT1
- HIP1, HIP1R, HIPK1, HIPK2, HIPK3, HIPK4, HIRA, HIRIP3, HIVEP1, HIVEP2, HIVEP3, HJURP, HJV, HK1, HLA-A, HLA-B, HLA-C, HLA-E, HLCS, HLTF, HM13, HMBOX1, HMBS, HMCES, HMG20A, HMG20B, HMGA1, HMGA2, HMGB1, HMGB2, HMGB3, HMGCR, HMGCS1, HMGCS2, HMGN1, HMGN2, HMGN3, HMGN4, HMGN5, HMGXB4, HMMR, HMOX1, HMOX2, HMX3, HNF1A, HNF1B, HNF4A, HNF4G, HNRNPA0, HNRNPA1
- HNRNPA1L2, HNRNPA2B1, HNRNPA3, HNRNPAB, HNRNPC, HNRNPD, HNRNPDL, HNRNPF, HNRNPH1, HNRNPH2, HNRNPH3, HNRNPK, HNRNPL, HNRNPLL, HNRNPM, HNRNPU, HNRNPUL1, HNRNPUL2, HOMER1, HOMER3, HOMEZ, HOOK1, HOOK2, HOOK3, HORMAD1, HORMAD2, HOXB2, HOXB4, HOXB6, HOXB9, HOXC10, HOXC9, HOXD10, HOXD9, HP1BP3, HPD, HPRT1, HPS4, HPS5, HRC, HRH1, HRH3, HRNR, HROB, HS1BP3, HSD17B1, HSD17B13, HSD17B4, HSD17B8, HSF1
- HSF4, HSF5, HSH2D, HSP90AA1, HSP90AA2P, HSP90AA5P, HSP90AB1, HSP90AB2P, HSP90B1, HSPA12B, HSPA1A, HSPA1B, HSPA2, HSPA4, HSPA4L, HSPA5, HSPA8, HSPA9, HSPB1, HSPB6, HSPB8, HSPBP1, HSPD1, HSPE1, HSPH1, HTATSF1, HTN1, HTR1B, HTR2A, HTT, HUWE1, HVCN1, HYCC1, HYCC2, HYLS1, HYOU1, HYPK, IARS1, IBSP, IBTK, ICAM1, ICAM3, ICAM5, ICE1, ICE2, ID2, IDH1, IDH3A, IER3, IFI16
- IFI35, IFIH1, IFIT1, IFIT3, IFITM1, IFITM2, IFITM3, IFNAR1, IFNAR2, IFNB1, IFNGR1, IFT140, IFT22, IFT43, IFT46, IFT74, IFT81, IFTAP, IGBP1, IGDCC4, IGF1R, IGF2BP1, IGF2BP2, IGF2BP3, IGF2R, IGFBP1, IGFBP3, IGFBP4, IGFBP5, IGFBP7, IGKV5-2, IGLV9-49, IGSF10, IGSF8, IGSF9, IGSF9B, IHO1, IK, IKBKB, IKBKE, IKBKG, IKZF1, IKZF2, IKZF3, IKZF4, IL10RA, IL12RB2, IL15RA, IL16, IL17RA
- IL1A, IL1R1, IL1RAP, IL22RA1, IL23R, IL2RG, IL4R, IL6, IL6ST, IL7R, ILDR1, ILDR2, ILF2, ILF3, ILK, ILKAP, ILRUN, IMMT, IMPA1, IMPACT, IMPDH1, IMPDH2, IMUP, INA, INCA1, INCENP, INF2, ING5, INIP, INO80, INO80B, INO80D, INPP1, INPP4A, INPP5D, INPP5E, INPP5F, INPP5J, INPPL1, INSIG1, INSIG2, INSR, INSRR, INSYN2A, INTS1, INTS10, INTS12, INTS13, INTS3, INTS5
- INTS6, INTS6L, INTS7, INTS8, INTU, INVS, IP6K1, IPCEF1, IPMK, IPO11, IPO5, IPO7, IPO8, IPPK, IQCB1, IQCC, IQCE, IQCJ-SCHIP1, IQGAP1, IQGAP2, IQGAP3, IQSEC1, IQSEC2, IQSEC3, IRAG1, IRAG2, IRAK1, IRAK1BP1, IRAK2, IRAK3, IRAK4, IRF1, IRF2, IRF2BP1, IRF2BP2, IRF2BPL, IRF3, IRF4, IRF5, IRF7, IRF9, IRGC, IRGQ, IRS1, IRS2, IRS4, IRX1, IRX2, IRX3, IRX5
- ISCU, ISL1, ISL2, ISLR2, ISOC1, ISOC2, IST1, ISY1, ISYNA1, ITCH, ITFG2, ITGA3, ITGA4, ITGA5, ITGA6, ITGAL, ITGB1, ITGB1BP1, ITGB2, ITGB3, ITGB3BP, ITGB4, ITGB5, ITGB7, ITIH1, ITIH2, ITK, ITM2C, ITPK1, ITPKA, ITPKB, ITPKC, ITPR1, ITPR2, ITPR3, ITPRID2, ITPRIP, ITPRIPL2, ITSN1, ITSN2, IVNS1ABP, IWS1, IZUMO1, JADE1, JADE2, JADE3, JAG2, JAGN1, JAK1, JAK2
- JAK3, JAKMIP1, JAKMIP3, JARID2, JAZF1, JCAD, JDP2, JMJD1C, JMJD6, JMY, JOSD1, JPH1, JPH2, JPH3, JPT1, JPT2, JRK, JUN, JUNB, JUND, JUP, KALRN, KANK1, KANK2, KANK3, KANSL1, KANSL1L, KANSL2, KANSL3, KARS1, KAT14, KAT2A, KAT5, KAT6A, KAT6B, KAT7, KAT8, KATNA1, KATNAL1, KATNB1, KATNBL1, KATNIP, KAZN, KBTBD11, KBTBD2, KBTBD7, KCMF1, KCNA1, KCNA2, KCNA3
- KCNA4, KCNA5, KCNA6, KCNAB2, KCNB1, KCNB2, KCNC1, KCNC2, KCNC3, KCNC4, KCND1, KCND2, KCND3, KCNE1, KCNH1, KCNH2, KCNH5, KCNH7, KCNIP2, KCNIP3, KCNIP4, KCNJ1, KCNJ11, KCNJ13, KCNJ16, KCNJ18, KCNJ3, KCNJ5, KCNJ6, KCNJ8, KCNK1, KCNK18, KCNK2, KCNK5, KCNMA1, KCNMB4, KCNN2, KCNN3, KCNN4, KCNQ1, KCNQ2, KCNQ3, KCNQ5, KCNT1, KCNT2, KCT2, KCTD1, KCTD10, KCTD12, KCTD15
- KCTD16, KCTD19, KCTD2, KCTD3, KCTD5, KCTD8, KCTD9, KDELR1, KDF1, KDM1A, KDM1B, KDM2A, KDM2B, KDM3A, KDM3B, KDM4A, KDM4B, KDM5A, KDM5B, KDM5C, KDM5D, KDM6A, KDM6B, KDM7A, KDR, KEL, KGD4, KHDC3L, KHDC4, KHDRBS1, KHDRBS2, KHDRBS3, KHNYN, KHSRP, KIAA0232, KIAA0319L, KIAA0513, KIAA0586, KIAA0753, KIAA0930, KIAA1143, KIAA1191, KIAA1217, KIAA1328, KIAA1549, KIAA1671, KIAA1958, KIDINS220, KIF11, KIF12
- KIF13A, KIF13B, KIF14, KIF15, KIF16B, KIF18A, KIF18B, KIF1A, KIF1B, KIF1C, KIF20A, KIF20B, KIF21A, KIF21B, KIF22, KIF23, KIF24, KIF26A, KIF26B, KIF27, KIF2A, KIF2B, KIF2C, KIF3A, KIF4A, KIF4B, KIF5A, KIF5B, KIF7, KIF9, KIFAP3, KIFBP, KIFC1, KIFC3, KIRREL1, KIRREL2, KISS1, KIT, KIZ, KLC1, KLC2, KLC3, KLC4, KLF1, KLF10, KLF11, KLF12, KLF13, KLF16, KLF2
- KLF3, KLF4, KLF9, KLHDC4, KLHDC7A, KLHL10, KLHL11, KLHL22, KLHL3, KLHL41, KLHL42, KLRC1, KLRF1, KLRF2, KLRG2, KMT2A, KMT2B, KMT2C, KMT2D, KMT2E, KMT5A, KMT5C, KNDC1, KNG1, KNL1, KNOP1, KNSTRN, KNTC1, KPNA1, KPNA2, KPNA3, KPNA4, KPNA6, KPNB1, KPRP, KRBA1, KRBA2, KRI1, KRR1, KRT1, KRT10, KRT13, KRT14, KRT15, KRT17, KRT18, KRT19, KRT2, KRT20, KRT25
- KRT3, KRT5, KRT6C, KRT7, KRT74, KRT8, KRT80, KRT9, KRTCAP2, KSR1, KSR2, KTI12, KTN1, L1CAM, L1TD1, L3MBTL1, L3MBTL2, L3MBTL3, LACC1, LACTB2, LAD1, LAIR1, LAMA1, LAMB1, LAMB2, LAMC1, LAMTOR1, LAMTOR4, LANCL2, LAP3, LAPTM5, LARP1, LARP1B, LARP4, LARP4B, LARP6, LARP7, LARS1, LARS2, LAS1L, LAS2, LASP1, LAT, LAT2, LATS1, LATS2, LAX1, LAYN, LBH, LBR
- LCA5, LCK, LCOR, LCP1, LCP2, LDB1, LDB3, LDHA, LDHAL6A, LDHB, LDHC, LDLR, LDLRAP1, LEF1, LEMD2, LEMD3, LENG1, LENG8, LEO1, LEPR, LETM1, LGALS1, LGALS3, LGALS4, LGALSL, LGR4, LHX1, LHX3, LIFR, LIG1, LIG3, LILRB1, LILRB2, LILRB3, LILRB4, LILRB5, LIM2, LIMA1, LIMCH1, LIMD1, LIME1, LIMK1, LIMK2, LIMS2, LIN28A, LIN28B, LIN37, LIN52, LIN54, LIN9
- LINGO1, LINS1, LIPE, LITAF, LLGL1, LLGL2, LMAN1, LMBRD1, LMBRD2, LMCD1, LMNA, LMNB1, LMNB2, LMO7, LMOD1, LMOD2, LMTK2, LMTK3, LNPEP, LNPK, LNX1, LONRF1, LPAR1, LPIN1, LPIN2, LPIN3, LPO, LPP, LPXN, LRATD1, LRBA, LRCH1, LRCH3, LRCH4, LRFN1, LRFN4, LRIF1, LRIG2, LRP1, LRP10, LRP11, LRP2, LRP5, LRP6, LRP8, LRPAP1, LRPPRC, LRRC1, LRRC20, LRRC25
- LRRC40, LRRC41, LRRC42, LRRC45, LRRC46, LRRC47, LRRC4B, LRRC4C, LRRC58, LRRC59, LRRC66, LRRC7, LRRC8A, LRRC8B, LRRC8C, LRRC8D, LRRFIP1, LRRFIP2, LRRK1, LRRK2, LRSAM1, LRWD1, LSAMP, LSG1, LSM1, LSM11, LSM12, LSM14A, LSM14B, LSM2, LSMEM1, LSP1, LSR, LST1, LTA4H, LTB4R, LTBP1, LTBP2, LTBR, LTC4S, LTK, LTO1, LTV1, LUC7L, LUC7L2, LUC7L3, LUM, LURAP1, LUZP1, LUZP4
- LY6G6F, LY75, LY9, LYAR, LYL1, LYN, LYPLA2, LYRM7, LYSMD1, LYSMD2, LYSMD3, LYST, LZTR1, LZTS1, LZTS2, LZTS3, M6PR, MACC1, MACF1, MACIR, MACO1, MACROH2A1, MAD1L1, MAD2L1, MAD2L1BP, MADD, MAEA, MAF1, MAFA, MAFG, MAFK, MAG, MAGEA1, MAGEA2B, MAGEB2, MAGEC1, MAGEC3, MAGED1, MAGED2, MAGEH1, MAGI1, MAGI2, MAGI3, MAGIX, MAK, MAK16, MALT1, MAML1, MAML2, MAMLD1
- MAN1C1, MAN2A1, MANF, MAOA, MAP1A, MAP1B, MAP1LC3A, MAP1LC3B, MAP1LC3C, MAP1S, MAP2, MAP2K1, MAP2K2, MAP2K3, MAP2K4, MAP2K5, MAP2K6, MAP2K7, MAP3K1, MAP3K10, MAP3K11, MAP3K12, MAP3K13, MAP3K14, MAP3K15, MAP3K2, MAP3K20, MAP3K21, MAP3K3, MAP3K4, MAP3K5, MAP3K6, MAP3K7, MAP3K8, MAP3K9, MAP4, MAP4K1, MAP4K2, MAP4K3, MAP4K4, MAP4K5, MAP6, MAP6D1, MAP7, MAP7D1, MAP7D3, MAP9, MAPK1, MAPK10, MAPK11
- MAPK12, MAPK13, MAPK14, MAPK15, MAPK1IP1L, MAPK3, MAPK4, MAPK6, MAPK7, MAPK8, MAPK8IP1, MAPK8IP2, MAPK8IP3, MAPK9, MAPKAP1, MAPKAPK2, MAPKAPK3, MAPKAPK5, MAPKBP1, MAPRE1, MAPRE2, MAPRE3, MAPT, MARCHF3, MARCHF7, MARCHF8, MARCKS, MARCKSL1, MARF1, MARK1, MARK2, MARK3, MARK4, MARS1, MARVELD2, MAST1, MAST2, MAST3, MAST4, MASTL, MAT2A, MAT2B, MATK, MATN3, MATR3, MAVS, MAX, MAZ, MB, MB21D2
- MBD1, MBD2, MBD3, MBD4, MBIP, MBNL1, MBOAT1, MBP, MBTPS1, MCAM, MCC, MCF2, MCF2L, MCFD2, MCL1, MCM10, MCM2, MCM3, MCM3AP, MCM4, MCM5, MCM6, MCM7, MCM8, MCM9, MCMBP, MCMDC2, MCOLN1, MCPH1, MCRIP1, MCRIP2, MCRS1, MCTS1, MCU, MDC1, MDFIC, MDH1, MDH2, MDM1, MDM2, MDM4, MDN1, ME1, ME3, MEA1, MEAF6, MECOM, MECP2, MED1, MED12
- MED12L, MED13, MED13L, MED14, MED15, MED18, MED19, MED24, MED26, MED27, MED4, MED7, MED8, MED9, MEF2A, MEF2C, MEF2D, MEFV, MEGF10, MEGF8, MELK, MELTF, MEMO1, MEN1, MENT, MEP1B, MEPCE, MEPE, MERTK, MET, METAP2, METTL1, METTL13, METTL14, METTL15, METTL16, METTL18, METTL22, METTL26, METTL2A, METTL2B, METTL3, MEX3A, MEX3B, MEX3C, MEX3D, MFAP1, MFAP3L, MFF, MFGE8
- MFN2, MFSD11, MFSD12, MFSD6, MGA, MGAT4A, MGLL, MGME1, MGMT, MGP, MGRN1, MIA3, MIB1, MIB2, MICAL1, MICAL2, MICAL3, MICALL1, MICALL2, MICU1, MICU2, MID1, MID1IP1, MID2, MIDEAS, MIEF1, MIEF2, MIER1, MIER2, MIER3, MIGA1, MIGA2, MIIP, MILR1, MINAR1, MINAR2, MINDY1, MINDY2, MINDY3, MINDY4, MINK1, MIOS, MIOX, MIP, MIS18A, MIS18BP1, MISP, MITF, MIXL1, MKI67
- MKNK1, MKNK2, MKRN2, MLANA, MLC1, MLF1, MLF2, MLH1, MLIP, MLKL, MLLT1, MLLT10, MLLT11, MLLT3, MLLT6, MLST8, MLX, MLXIP, MLXIPL, MMAB, MMACHC, MME, MMGT1, MMP1, MMP13, MMP14, MMP15, MMP19, MMP2, MMS19, MMTAG2, MMUT, MN1, MNAT1, MNS1, MNX1, MOB1A, MOB1B, MOB2, MOB4, MOBP, MOCOS, MOCS1, MOCS2, MOK, MON1A, MON1B, MON2, MORC2, MORC3
- MORF4L2, MOV10, MPDZ, MPG, MPHOSPH10, MPHOSPH6, MPHOSPH8, MPHOSPH9, MPI, MPIG6B, MPL, MPLKIP, MPND, MPP1, MPP2, MPP3, MPP7, MPRIP, MPST, MPZ, MPZL1, MRAP2, MRC2, MRE11, MREG, MRGBP, MRNIP, MRPL19, MRPL24, MRPL34, MRPL55, MRPS16, MRPS18B, MRPS22, MRPS28, MRTFA, MRTFB, MRTO4, MS4A1, MS4A2, MSANTD2, MSANTD3, MSANTD4, MSH2, MSH3, MSH6, MSI1, MSI2, MSL1, MSL2
- MSL3, MSLN, MSN, MSR1, MSRB3, MST1R, MSTO1, MT1A, MT1F, MT1G, MT1H, MT1X, MT2A, MT3, MTA1, MTA2, MTA3, MTBP, MTCL1, MTCL2, MTCL3, MTDH, MTERF1, MTF1, MTF2, MTFR1, MTFR1L, MTFR2, MTHFD1, MTHFD1L, MTHFR, MTIF2, MTM1, MTMR1, MTMR10, MTMR12, MTMR14, MTMR2, MTMR3, MTMR4, MTMR6, MTMR7, MTMR9, MTOR, MTPN, MTR, MTRES1, MTREX, MTRR, MTSS1
- MTSS2, MTURN, MTUS1, MTX3, MUC1, MUC16, MUC2, MUS81, MUSK, MUSTN1, MVB12A, MVB12B, MVD, MVP, MXRA7, MXRA8, MYADM, MYB, MYBBP1A, MYBL2, MYBPC1, MYBPC3, MYBPH, MYBPHL, MYC, MYCBP2, MYCBPAP, MYCN, MYCT1, MYD88, MYEF2, MYG1, MYH1, MYH10, MYH11, MYH14, MYH2, MYH4, MYH6, MYH7, MYH8, MYH9, MYL1, MYL11, MYL12A, MYL12B, MYL2, MYL3, MYL6, MYL7
- MYL9, MYLK, MYLK2, MYLK3, MYNN, MYO10, MYO16, MYO18A, MYO18B, MYO19, MYO1A, MYO1B, MYO1C, MYO1D, MYO1E, MYO1F, MYO1H, MYO5A, MYO5B, MYO6, MYO7A, MYO7B, MYO9A, MYO9B, MYOCD, MYOD1, MYOF, MYOG, MYOM1, MYOZ1, MYOZ2, MYOZ3, MYPN, MYRIP, MYSM1, MYT1L, MZF1, MZT2A, MZT2B, N4BP1, N4BP2, N4BP3, NAA10, NAA11, NAA15, NAA30, NAA35, NAA38, NAA50, NAALADL2
- NAB1, NAB2, NABP2, NACA, NACA2, NACA4P, NACAD, NACC1, NADK, NADK2, NAF1, NAGA, NAGK, NAMPT, NANS, NAP1L1, NAP1L4, NAPA, NAPG, NAPRT, NARF, NARS1, NASP, NAT10, NAV1, NAV2, NAV3, NAXD, NAXE, NBAS, NBEA, NBEAL2, NBN, NBR1, NCAM1, NCAM2, NCAPD2, NCAPD3, NCAPG, NCAPG2, NCAPH, NCAPH2, NCBP1, NCBP2, NCBP3, NCCRP1, NCDN, NCF1, NCF1B, NCF1C
- NCF2, NCF4, NCK1, NCK2, NCKAP5L, NCKIPSD, NCL, NCOA1, NCOA2, NCOA3, NCOA5, NCOA6, NCOA7, NCOR1, NCOR2, NDC1, NDC80, NDE1, NDEL1, NDFIP2, NDRG1, NDRG2, NDRG3, NDRG4, NDUFA10, NDUFA4, NDUFA6, NDUFA7, NDUFAB1, NDUFAF1, NDUFAF2, NDUFAF4, NDUFB10, NDUFB4, NDUFB7, NDUFB9, NDUFS4, NDUFV2, NDUFV3, NECAB1, NECAB3, NECAP1, NECAP2, NECTIN1, NECTIN2, NEDD1, NEDD4, NEDD4L, NEDD9, NEFH
- NEFL, NEFM, NEGR1, NEIL2, NEIL3, NEK1, NEK11, NEK2, NEK3, NEK4, NEK6, NEK7, NEK8, NEK9, NELFA, NELFB, NELFE, NEMF, NEMP1, NEO1, NEPRO, NES, NET1, NETO1, NETO2, NEU1, NEU3, NEURL1B, NEURL4, NEUROD1, NEUROD4, NEXN, NF1, NF2, NFAM1, NFASC, NFAT5, NFATC1, NFATC2, NFATC2IP, NFATC3, NFATC4, NFE2, NFE2L1, NFE2L2, NFIA, NFIB, NFIC, NFIL3, NFIX
- NFKB1, NFKB2, NFKBIA, NFKBIB, NFKBIE, NFKBIL1, NFRKB, NFX1, NFXL1, NFYA, NGB, NGDN, NGEF, NGFR, NGLY1, NGRN, NHEJ1, NHERF1, NHERF2, NHERF4, NHP2, NHS, NHSL1, NHSL2, NHSL3, NIBAN1, NIBAN2, NIF3L1, NIFK, NIM1K, NIN, NINJ1, NINL, NIPAL3, NIPBL, NIPSNAP1, NISCH, NIT2, NKAP, NKAPD1, NKAPL, NKRF, NKTR, NKX2-1, NLE1, NLGN2, NLGN3, NLGN4X, NLGN4Y, NLK
- NLRC4, NLRP1, NLRP2, NLRP3, NMBR, NMD3, NME1, NMI, NMNAT1, NMT1, NMT2, NOA1, NOB1, NOC2L, NOC3L, NOL10, NOL3, NOL4L, NOL6, NOL7, NOL8, NOL9, NOLC1, NOM1, NOMO1, NONO, NOP14, NOP16, NOP2, NOP53, NOP56, NOP58, NOP9, NOPCHAP1, NOS1, NOS1AP, NOS2, NOS3, NOSIP, NOSTRIN, NOTCH1, NOTCH2, NOTCH3, NOTCH4, NOTUM, NOVA1, NOX1, NOXA1, NPAT, NPDC1
- NPHP1, NPHP4, NPHS1, NPM1, NPM3, NPPA, NPR1, NPR2, NPRL3, NPY, NPY1R, NQO1, NQO2, NR1D1, NR1D2, NR1H4, NR1I3, NR2C1, NR2C2, NR2F2, NR2F6, NR3C1, NR3C2, NR4A1, NR5A1, NRAP, NRAS, NRBF2, NRBP1, NRBP2, NRCAM, NRDC, NREP, NRF1, NRGN, NRIP1, NRK, NRP1, NRXN1, NSA2, NSD1, NSD2, NSD3, NSDHL, NSF, NSFL1C, NSL1, NSMCE1, NSMCE2, NSMCE3
- NSMCE4A, NSMF, NSRP1, NSUN2, NSUN4, NSUN5, NT5C, NT5C2, NT5C3A, NTHL1, NTRK1, NTRK2, NTRK3, NUAK1, NUAK2, NUBP1, NUCB1, NUCB2, NUCKS1, NUDC, NUDCD1, NUDCD2, NUDCD3, NUDT21, NUDT5, NUDT9, NUF2, NUFIP1, NUFIP2, NUMA1, NUMB, NUMBL, NUP107, NUP133, NUP153, NUP155, NUP160, NUP188, NUP205, NUP210, NUP214, NUP35, NUP42, NUP50, NUP58, NUP62, NUP85, NUP88, NUP93, NUP98
- NUPR1, NUSAP1, NUTM1, NVL, NXF1, NXF2B, NYAP1, NYAP2, OARD1, OAS3, OAZ2, OAZ3, OBI1, OBSCN, OBSL1, OCIAD1, OCLN, ODAD1, ODC1, ODF1, ODF2, ODF4, OFD1, OGA, OGDH, OGFR, OGT, OIP5, OPLAH, OPN1LW, OPN1MW, OPN1MW2, OPN1MW3, OPN1SW, OPRL1, OPRM1, OPTN, ORAI1, ORAI3, ORC1, ORC2, ORC3, ORC6, OSBP, OSBP2, OSBPL10, OSBPL11, OSBPL1A, OSBPL2, OSBPL3
- OSBPL5, OSBPL6, OSBPL7, OSBPL8, OSBPL9, OSER1, OSGIN1, OSMR, OSTF1, OSTM1, OTC, OTOP3, OTUB1, OTUD3, OTUD4, OTUD5, OTUD7A, OTUD7B, OTULIN, OVOL2, OXA1L, OXCT1, OXR1, OXSR1, OXTR, P2RX1, P2RX6, P2RX7, P2RY12, P2RY4, P4HB, PA2G4, PAAT, PABIR1, PABIR2, PABPC1, PABPC3, PABPC4, PABPN1, PACC1, PACRGL, PACS1, PACS2, PACSIN1, PACSIN2, PACSIN3, PADI6, PAF1, PAFAH1B1, PAFAH1B2
- PAFAH1B3, PAG1, PAGE1, PAGE2B, PAGE4, PAGE5, PAGR1, PAH, PAICS, PAK1, PAK1IP1, PAK2, PAK3, PAK4, PAK5, PAK6, PALB2, PALD1, PALLD, PALM, PALM2AKAP2, PALM3, PALMD, PALS1, PALS2, PAM, PAM16, PAN2, PAN3, PANK1, PANK2, PANK4, PANX1, PANX2, PAPOLA, PAPOLG, PARD3, PARD3B, PARD6A, PARD6B, PARG, PARK7, PARL, PARM1, PARN, PARP1, PARP10, PARP12, PARP14, PARP2
- PARP4, PARVA, PARVB, PASK, PATJ, PATL1, PATZ1, PAWR, PAX2, PAX3, PAX8, PAXBP1, PAXIP1, PAXX, PBDC1, PBK, PBRM1, PBX2, PBXIP1, PC, PCBP1, PCBP2, PCCA, PCCB, PCDH1, PCDH12, PCDH7, PCDH8, PCF11, PCGF1, PCGF2, PCGF6, PCID2, PCIF1, PCK1, PCK2, PCLAF, PCLO, PCM1, PCNA, PCNP, PCNT, PCNX3, PCOLCE, PCP2, PCP4L1, PCSK9, PCTP, PCYT1A, PCYT1B
- PCYT2, PDAP1, PDC, PDCD1, PDCD11, PDCD2L, PDCD4, PDCD5, PDCD6IP, PDCL, PDCL3, PDE10A, PDE11A, PDE12, PDE1B, PDE3A, PDE3B, PDE4A, PDE4B, PDE4C, PDE4D, PDE4DIP, PDE5A, PDE7A, PDE7B, PDE8A, PDE8B, PDE9A, PDGFRA, PDGFRB, PDHA1, PDHA2, PDHB, PDHX, PDIA3, PDIA6, PDK1, PDK2, PDLIM1, PDLIM2, PDLIM3, PDLIM4, PDLIM5, PDLIM7, PDPK1, PDPK2P, PDS5A, PDS5B, PDX1, PDXDC1
- PDXK, PDZD2, PDZD4, PDZD8, PDZK1, PDZK1IP1, PDZRN3, PEA15, PEAK1, PEAR1, PEBP1, PECAM1, PECR, PEG10, PELI1, PELI2, PELI3, PELO, PELP1, PENK, PEPD, PER1, PER2, PER3, PEX1, PEX13, PEX14, PEX19, PEX5, PEX5L, PF4, PFAS, PFDN4, PFDN5, PFKFB1, PFKFB2, PFKFB3, PFKFB4, PFKL, PFKM, PFKP, PFN1, PGA4, PGA5, PGAM1, PGAM2, PGAM4, PGAM5, PGBD1, PGBD3
- PGBD5, PGCKA1, PGD, PGK1, PGK2, PGLS, PGLYRP2, PGM1, PGM2, PGM2L1, PGM3, PGM5, PGR, PGRMC1, PGRMC2, PGS1, PHACTR1, PHACTR2, PHACTR3, PHACTR4, PHAX, PHB1, PHB2, PHC1, PHC2, PHC3, PHETA1, PHF1, PHF10, PHF12, PHF14, PHF19, PHF2, PHF20, PHF20L1, PHF21A, PHF23, PHF24, PHF3, PHF5A, PHF6, PHF8, PHGDH, PHIP, PHKA1, PHKA2, PHKB, PHKG2, PHLDA2, PHLDB1
- PHLDB2, PHLPP1, PHLPP2, PHRF1, PHTF1, PHYH, PHYHD1, PHYHIPL, PI4K2A, PI4K2B, PI4KA, PI4KB, PIAS1, PIAS2, PICALM, PICK1, PID1, PIDD1, PIEZO1, PIEZO2, PIF1, PIGA, PIGR, PIGW, PIH1D1, PIK3AP1, PIK3C2A, PIK3C3, PIK3CB, PIK3CD, PIK3CG, PIK3R1, PIK3R2, PIK3R3, PIK3R4, PIK3R5, PIKFYVE, PILRA, PIM1, PIM2, PIM3, PIMREG, PIN1, PIN4, PINK1, PINX1, PIP4K2A, PIP4K2B, PIP4K2C, PIP4P1
- PIP4P2, PIP5K1A, PIP5K1B, PIP5K1C, PITHD1, PITPNB, PITPNC1, PITPNM1, PITPNM2, PITPNM3, PITX1, PITX2, PITX3, PJA1, PJA2, PKD1, PKD2, PKDCC, PKLR, PKM, PKMYT1, PKN1, PKN2, PKN3, PKNOX1, PKP1, PKP2, PKP3, PKP4, PLA2G4A, PLA2G4C, PLA2G4E, PLAA, PLAU, PLCB1, PLCB2, PLCB3, PLCB4, PLCD1, PLCD3, PLCD4, PLCE1, PLCG1, PLCG2, PLCH2, PLCL1, PLCL2, PLD1, PLD2, PLEC
- PLEK, PLEK2, PLEKHA1, PLEKHA2, PLEKHA3, PLEKHA4, PLEKHA5, PLEKHA6, PLEKHA7, PLEKHA8, PLEKHF2, PLEKHG1, PLEKHG2, PLEKHG3, PLEKHG4, PLEKHG5, PLEKHH1, PLEKHH3, PLEKHM1, PLEKHM2, PLEKHM3, PLEKHN1, PLEKHO1, PLEKHO2, PLG, PLIN1, PLIN2, PLIN3, PLIN4, PLIN5, PLK1, PLK2, PLK3, PLK4, PLLP, PLN, PLOD2, PLP1, PLPBP, PLPP3, PLPP6, PLPP7, PLPPR1, PLPPR2, PLPPR3, PLPPR4, PLRG1, PLS1, PLS3, PLSCR1
- PLSCR2, PLSCR3, PLSCR4, PLXDC2, PLXNA2, PLXNA3, PLXNB1, PLXNB2, PLXNC1, PML, PMM1, PMS2, PNCK, PNISR, PNKP, PNMT, PNN, PNP, PNPLA2, PNPLA6, PNPLA7, PNPO, PNPT1, POC1B, POC5, PODXL, PODXL2, POGZ, POLA1, POLA2, POLD2, POLD3, POLDIP2, POLDIP3, POLE, POLE3, POLE4, POLG2, POLM, POLQ, POLR1A, POLR1B, POLR1C, POLR1D, POLR1E, POLR1F, POLR1G, POLR2A, POLR2B, POLR2C
- POLR2F, POLR2M, POLR3C, POLR3D, POLR3E, POLR3G, POM121, POM121C, POMC, POMGNT1, POMT2, PON3, POP1, POP4, POP5, POPDC1, POPDC2, POR, POU2F1, POU3F2, POU3F4, POU5F1, POU5F1B, PPA1, PPA2, PPAN, PPARG, PPARGC1A, PPARGC1B, PPDPF, PPFIA1, PPFIA2, PPFIA3, PPFIA4, PPFIBP1, PPFIBP2, PPHLN1, PPIA, PPID, PPIE, PPIG, PPIL1, PPIL2, PPIL4, PPIP5K1, PPIP5K2, PPL, PPM1A, PPM1B, PPM1D
- PPM1E, PPM1F, PPM1G, PPM1H, PPM1J, PPM1K, PPME1, PPP1CA, PPP1CB, PPP1CC, PPP1R10, PPP1R11, PPP1R12A, PPP1R12B, PPP1R12C, PPP1R13B, PPP1R13L, PPP1R14A, PPP1R14B, PPP1R14C, PPP1R14D, PPP1R15A, PPP1R15B, PPP1R16A, PPP1R16B, PPP1R17, PPP1R18, PPP1R1A, PPP1R1B, PPP1R2, PPP1R21, PPP1R26, PPP1R2B, PPP1R2P1, PPP1R35, PPP1R37, PPP1R3A, PPP1R3B, PPP1R3D, PPP1R3E, PPP1R3F, PPP1R3G, PPP1R7, PPP1R8, PPP1R9A, PPP1R9B, PPP2CA, PPP2CB, PPP2R2B, PPP2R2D
- PPP2R5A, PPP2R5B, PPP2R5C, PPP2R5D, PPP2R5E, PPP3CA, PPP3CB, PPP3CC, PPP3R1, PPP4R1, PPP4R2, PPP4R3A, PPP4R3B, PPP4R4, PPP6R1, PPP6R2, PPP6R3, PPRC1, PQBP1, PRAG1, PRAM1, PRAME, PRB1, PRB2, PRB3, PRC1, PRCC, PRCD, PRDM10, PRDM11, PRDM14, PRDM2, PRDX1, PRDX2, PRDX3, PRDX5, PRDX6, PRELID3B, PREX1, PRH2, PRICKLE1, PRICKLE2, PRICKLE3, PRIM2, PRIMPOL, PRKAA1, PRKAA2, PRKAB1, PRKAB2, PRKACA
- PRKACB, PRKACG, PRKAG1, PRKAG2, PRKAG3, PRKAR1A, PRKAR1B, PRKAR2A, PRKAR2B, PRKCA, PRKCB, PRKCD, PRKCE, PRKCG, PRKCH, PRKCI, PRKCQ, PRKCSH, PRKCZ, PRKD1, PRKD2, PRKD3, PRKDC, PRKG1, PRKG2, PRKN, PRKRA, PRKX, PRKY, PRL, PRM1, PRM2, PRM3, PRMT1, PRMT3, PRMT6, PROC, PROCA1, PROM1, PROM2, PRORP, PROSER2, PROSER3, PROX1, PRP4K, PRPF3, PRPF31, PRPF38A, PRPF38B, PRPF39
- PRPF40A, PRPF40B, PRPF6, PRPF8, PRPH, PRPSAP1, PRPSAP2, PRR11, PRR12, PRR14, PRR14L, PRR18, PRR36, PRR5, PRR5L, PRR7, PRRC1, PRRC2A, PRRC2B, PRRC2C, PRRG4, PRRT2, PRRT3, PRRT4, PRRX1, PRSS23, PRUNE1, PRX, PRXL2B, PSAT1, PSD, PSD2, PSD3, PSD4, PSEN1, PSEN2, PSIP1, PSKH1, PSMA1, PSMA2, PSMA3, PSMA4, PSMA5, PSMA6, PSMA7, PSMB1, PSMB10, PSMB4, PSMB6, PSMB8
- PSMC1, PSMC2, PSMC3, PSMC3IP, PSMC4, PSMC5, PSMC6, PSMD1, PSMD11, PSMD14, PSMD2, PSMD3, PSMD4, PSMD8, PSMD9, PSME2, PSME3, PSME3IP1, PSME4, PSMF1, PSMG1, PSMG2, PSPC1, PSRC1, PSTPIP1, PSTPIP2, PTBP1, PTBP2, PTBP3, PTCD2, PTCH1, PTDSS1, PTDSS2, PTEN, PTGDR2, PTGER1, PTGER4, PTGES2, PTGES3, PTGFRN, PTGR1, PTGR3, PTH1R, PTK2, PTK2B, PTK6, PTK7, PTMA, PTMS, PTOV1